Regulated entity: STK4
Type: protein
Organism: Homo sapiens
Identifier: Q13043
Protein name: Serine/threonine-protein kinase 4

Curated causal relations that act on it:
Cell-Cell_contact (stimulus) up-regulates STK4 (indirect).
  Evidence (PMID 22683405; Homo sapiens): In response to growth inhibitory signal (e.g. cell–cell contact), MST1/2 in active form phosphorylates LATS1/2 that sequentially phosphorylates YAP at Ser-127.

WWC1 (Protein KIBRA) up-regulates the activity of STK4 (indirect).
  Evidence (PMID 20159598; Homo sapiens, HEK-293 cell; Hippo pathway): These results shed light on the mechanism of Ex and Mer function and implicate Kibra as a potential tumor suppressor with relevance to neurofibromatosis.

okadaic acid (chemical) up-regulates STK4 (indirect).
  Evidence (PMID 23493077; Homo sapiens): Okadaic acid has been frequently used to enhance the phosphorylation of mst1 and mst2 and to trigger the activation of the hippo pathway.

NF2 (Merlin) up-regulates the activity of STK4 by binding.
  Evidence (PMID 27402866; Mus musculus, cardiomyocyte cell line; Hippo pathway): NF2 is activated by oxidative stress in cardiomyocytes and mouse myocardium and facilitates apoptosis. NF2 promotes I/R injury through activation of Mst1 and inhibition of Yap, thereby regulating Hippo signaling in the adult heart.

PHLPP1 (PH domain leucine-rich repeat-containing protein phosphatase 1) up-regulates STK4 by binding.
  Evidence (PMID 23431053; Homo sapiens): Here, we report that phlpp1 is a binding protein for mst1 and it modulates the hippo pathway by dephosphorylating mst1 at the inhibitory thr(387) of mst1.

RASSF1 (Ras association domain-containing protein 1) up-regulates STK4 by binding.
  Evidence (PMID 22683405; Homo sapiens; Mst1/2 are pro-apoptotic kinases that are activated by caspase cleavage): Rassf1a and mst1 co-exist as a complex localizing at microtubules throughout the cell cycle, of which the rassf1a mst1 interaction is stimulatory to the mst1 kinase activity.
  Evidence (PMID 21808241; Homo sapiens; Mst1/2 are pro-apoptotic kinases that are activated by caspase cleavage): Mst1/2 is also activated by binding to Ras association domain family (RASSF) proteins, possibly owing to alteration of Mst1/2 subcellular localization.

SAV1 (Protein salvador homolog 1) stabilizes STK4 by binding.
  Evidence (PMID 16930133; Homo sapiens; Hippo pathway): Association of mammalian sterile twenty kinases, Mst1 and Mst2, with hSalvador via C-terminal coiled-coil domains, leads to its stabilization and phosphorylation.

SAV1 (Protein salvador homolog 1) up-regulates STK4 by binding.
  Evidence (PMID 21084559; Homo sapiens; Sav1 interacts with Mst1/2 through the SARAH domains present in both Sav1 and Mst1/2.): Mst is activated by binding of salvador (sav1, sav in drosophila), which is, in turn, also phosphorylated by mst.

CASP3 (Caspase-3) up-regulates the activity of STK4 by cleavage at Asp326 (NSEEDEMdSGTMVRA), Asp349 (RVASTMTdGANTMIE).
  Evidence (PMID 11517310; Chlorocebus aethiops, COS cell): In response to apoptotic stimuli, caspase cleavage of mst1 occurs at asp-326 and asp-349, resulting in the separation of its n-terminal kinase domain from the nes-containing c-terminal domain. Thus, caspase cleavage of mst1 serves two purposes: one is activation of mst1 kinase activity and the other is translocation of mst1 into the nucleus.

Caspase 3 complex (complex: CASP3) up-regulates the activity of STK4 by cleavage at Asp349 (RVASTMTdGANTMIE), Asp326 (NSEEDEMdSGTMVRA).
  Evidence (PMID 11517310; Chlorocebus aethiops, COS cell): In response to apoptotic stimuli, caspase cleavage of mst1 occurs at asp-326 and asp-349, resulting in the separation of its n-terminal kinase domain from the nes-containing c-terminal domain. Thus, caspase cleavage of mst1 serves two purposes: one is activation of mst1 kinase activity and the other is translocation of mst1 into the nucleus.

PHLPP1 (PH domain leucine-rich repeat-containing protein phosphatase 1) up-regulates the activity of STK4 by dephosphorylation at Thr387 (TMKRRDEtMQPAKPS).
  Evidence (PMID 20513427; Homo sapiens): PHLPPs dephosphorylate Mst1 on the T387 inhibitory site, which activate Mst1 and its downstream effectors p38 and JNK to induce apoptosis.

PHLPP2 (PH domain leucine-rich repeat-containing protein phosphatase 2) up-regulates the activity of STK4 by dephosphorylation at Thr387 (TMKRRDEtMQPAKPS).
  Evidence (PMID 20513427; Homo sapiens): PHLPPs dephosphorylate Mst1 on the T387 inhibitory site, which activate Mst1 and its downstream effectors p38 and JNK to induce apoptosis.

ABL1 (Tyrosine-protein kinase ABL1) up-regulates the activity of STK4 by phosphorylation at Tyr433 (KIPQDGDyEFLKSWT).
  Evidence (PMID 21715626; Rattus norvegicus): In the present study, we demonstrate that the protein kinase c-Abl phosphorylates MST1 at Y433, which triggers the stabilization and activation of MST1.

MAPK8 (Mitogen-activated protein kinase 8) up-regulates STK4 by phosphorylation at Ser82 (SIMQQCDsPHVVKYY).
  Evidence (PMID 20028971; Homo sapiens): C-jun n-terminal kinase enhances mst1-mediated pro-apoptotic signaling through phosphorylation at serine 82.

MST1 (Hepatocyte growth factor-like protein) up-regulates STK4 by phosphorylation at Thr183 (DTMAKRNtVIGTPFW).
  Evidence (PMID 11805089; Homo sapiens): We directly show that okadaic acid induces phosphorylation in the activation loop of mst, and, once phosphorylated, mst is rapidly translocated to the nucleus. when thr183 in mst1 was mutated to ala, no band could be detected by oa treatment,2 indicating that thr183 was the site of phosphorylation.

STK4 (Serine/threonine-protein kinase 4) up-regulates the activity of STK4 by phosphorylation at Ser327 (SEEDEMDsGTMVRAV), Thr183 (DTMAKRNtVIGTPFW), Thr177 (VAGQLTDtMAKRNTV), Thr187 (KRNTVIGtPFWMAPE).
  Evidence (PMID 12223493; Chlorocebus aethiops): Mapping of MST1 kinase sites of phosphorylation. Activation and autophosphorylationwas also highly autophosphorylated at the newly identified Thr(177) and Thr(387) residues
  Evidence (PMID 12223493; Chlorocebus aethiops, COS cell): Mapping of MST1 kinase sites of phosphorylation. Activation and autophosphorylationWe define Thr(183) in subdomain VIII as a primary site of phosphoactivation. Thr(187) is also critical for kinase activity.

TAOK (protein family: TAOK1, TAOK3, TAOK2) up-regulates STK4 by phosphorylation.
  Evidence (PMID 23431053; Homo sapiens): In addition, the thousand-and-one (tao) amino acids kinase or taok13 has been shown to directly phosphorylate and activate hpo or mst1/2.

TAOK1 (Serine/threonine-protein kinase TAO1) up-regulates STK4 by phosphorylation.
  Evidence (PMID 23431053; Homo sapiens): In addition, the thousand-and-one (tao) amino acids kinase or taok13 has been shown to directly phosphorylate and activate hpo or mst1/2.

TAOK2 (Serine/threonine-protein kinase TAO2) up-regulates STK4 by phosphorylation.
  Evidence (PMID 23431053; Homo sapiens): In addition, the thousand-and-one (tao) amino acids kinase or taok1 3 has been shown to directly phosphorylate and activate hpo or mst1/2

TAOK3 (Serine/threonine-protein kinase TAO3) up-regulates STK4 by phosphorylation.
  Evidence (PMID 23431053; Homo sapiens): In addition, the thousand-and-one (tao) amino acids kinase or taok13 has been shown to directly phosphorylate and activate hpo or mst1/2

RAF1 (RAF proto-oncogene serine/threonine-protein kinase) down-regulates STK4 by binding.
  Evidence (PMID 22898666; Homo sapiens): Raf1 binding to mst2 sarah domain interdicts mst2 homodimerization and autoactivation, and recruits protein phosphates 2a thereby promoting mst2 inactivation.

PPP2CA (Serine/threonine-protein phosphatase 2A catalytic subunit alpha isoform) down-regulates STK4 by dephosphorylation at Thr183 (DTMAKRNtVIGTPFW).
  Evidence (PMID 23431053; Homo sapiens): Rassf1a apparently protects mst1/2 against inactivation by pp2a , the phosphatases that dephosphorylate the stimulatory thr-183 and thr-180 of mst1 andmst2, respectively.

AKT (protein family: AKT1, AKT2, AKT3) down-regulates STK4 by phosphorylation at Thr120 (IIRLRNKtLTEDEIA), Thr387 (TMKRRDEtMQPAKPS).
  Evidence (PMID 19940129; Homo sapiens): Akt interacts with mst1 and phosphorylates a highly conserved residue threonine 120 of mst1, which leads to inhibition of its kinase activity and nuclear translocation as well as the autophosphorylation of thr(183).
  Evidence (PMID 23431053; Homo sapiens): Full activation of mst1 requires an activation cleavage that is prevented by the phosphorylation of thr-387 by akt.

AKT1 (RAC-alpha serine/threonine-protein kinase) down-regulates STK4 by phosphorylation at Thr120 (IIRLRNKtLTEDEIA), Thr387 (TMKRRDEtMQPAKPS).
  Evidence (PMID 19940129; Homo sapiens): Akt interacts with mst1 and phosphorylates a highly conserved residue threonine 120 of mst1, which leads to inhibition of its kinase activity and nuclear translocation as well as the autophosphorylation of thr(183).
  Evidence (PMID 23431053; Homo sapiens): Full activation of mst1 requires an activation cleavage that is prevented by the phosphorylation of thr-387 by akt.

AKT2 (RAC-beta serine/threonine-protein kinase) down-regulates STK4 by phosphorylation at Thr387 (TMKRRDEtMQPAKPS).
  Evidence (PMID 23431053; Homo sapiens): Full activation of mst1 requires an activation cleavage that is prevented by the phosphorylation of thr-387 by akt.

AKT3 (RAC-gamma serine/threonine-protein kinase) down-regulates STK4 by phosphorylation at Thr387 (TMKRRDEtMQPAKPS).
  Evidence (PMID 23431053; Homo sapiens): Full activation of mst1 requires an activation cleavage that is prevented by the phosphorylation of thr-387 by akt.

FGFR4 (Fibroblast growth factor receptor 4) down-regulates the activity of STK4 by phosphorylation.
  Evidence (PMID 30903103; Homo sapiens): FGFR4 phosphorylates MST1 to confer breast cancer cells resistance to MST1/2 dependent apoptosis. We provide evidence suggesting that by Y433-MST1 phosphorylation , FGFR4 inhibits MST1 / 2 activation .